Pathway figure: Deletion of the RIM15 gene on the metabolic profile of a laboratory strain during alcoholic fermentation
Paper: Inhibitory Role of Greatwall-Like Protein Kinase Rim15p in Alcoholic Fermentation via Upregulating the UDP-Glucose Synthesis Pathway in Saccharomyces cerevisiae. Daisuke Watanabe, et al. Appl Environ Microbiol. 2016 Jan 1;82(1):340-351. PMC4702617, FIG 2
Possible Homo sapiens genes, matched automatically to the figure's text: HK1, GLG1, PLK1, TK1, PDC

Caption: Effects of deletion of the RIM15 gene on the metabolic profile of a laboratory strain during alcoholic fermentation. The metabolic profiling data (number of picomoles per 107 cells; except for UDPG and T6P, the data for which are represented by the relative peak area per 107 cells) for glucose metabolites in BY4743 wild-type (green bars) and rim15Δ (orange bars) cells were mapped onto known pathways, including glycolysis and alcoholic fermentation (gray arrows), the pentose phosphate pathway (blue arrows), glycerol biosynthesis (purple arrows), and the UDPG and carbohydrate anabolic pathway (pink arrows). Cells were cultured in YPD medium containing 20% glucose at 30°C, and metabolites were extracted when the fermentation rate was maximized (1 day after inoculation) and analyzed by CE-TOFMS. G6P, glucose-6-phosphate; F6P, fructose-6-phosphate; F1,6BP, fructose-1,6-diphosphate; G3P, glyceraldehyde-3-phosphate; DHAP, dihydroxyacetone phosphate; 1,3BPG, 1,3-diphosphoglycerate; 3PG, 3-phosphoglycerate; 2PG, 2-phosphoglycerate; PEP, phosphoenolpyruvate; Pyr, pyruvate; AcAld, acetaldehyde; 6PGL, 6-phosphogluconolactone; 6PG, 6-phosphogluconate; Ru5P, ribulose-5-phosphate; R5P, ribose-5-phosphate; Xu5P, xylulose-5-phosphate; E4P, erythrose-4-phosphate; S7P, sedoheplulose-7-phosphate; Gly3P, glycerol-3-phosphate; G1P, glucose-1-phosphate; UDPG, UDP-glucose/galactose; T6P, trehalose-6-phosphate; ND, not detected; WT, wild type. Data represent the averages from two independent experiments, and error bars indicate standard errors. *, significantly lower than the value for wild-type cells (t test, P < 0.05); **, significantly higher than the value for wild-type cells (t test, P < 0.05).
